4-(6-bromo-1,3-benzodioxol-5-yl)-3a,4,5,9b-3H-cyclopenta(c)quinoline
Sus scrofa, Comparative Toxicogenomics Database, MeSH C568862

4-(6-bromo-1,3-benzodioxol-5-yl)-3a,4,5,9b-3H-cyclopenta(c)quinoline results in decreased expression of protein:
- AGO2, COL6A1, DROSHA, GPER1 (PMID 31266599)

4-(6-bromo-1,3-benzodioxol-5-yl)-3a,4,5,9b-3H-cyclopenta(c)quinoline results in decreased expression of mRNA:
- DICER1, XPO5 (PMID 31266599)

4-(6-bromo-1,3-benzodioxol-5-yl)-3a,4,5,9b-3H-cyclopenta(c)quinoline results in increased expression of protein:
- PLIN1 (PMID 31266599)

Interactions in context:
- [bisphenol A co-treated with 4-(6-bromo-1,3-benzodioxol-5-yl)-3a,4,5,9b-3H-cyclopenta(c)quinoline] results in decreased expression of AGO2 protein (PMID 31266599)
- [tetrabromobisphenol A co-treated with 4-(6-bromo-1,3-benzodioxol-5-yl)-3a,4,5,9b-3H-cyclopenta(c)quinoline] results in decreased expression of AGO2 protein (PMID 31266599)
- [tetrachlorodian co-treated with 4-(6-bromo-1,3-benzodioxol-5-yl)-3a,4,5,9b-3H-cyclopenta(c)quinoline] results in decreased expression of AGO2 protein (PMID 31266599)
- 4-(6-bromo-1,3-benzodioxol-5-yl)-3a,4,5,9b-3H-cyclopenta(c)quinoline inhibits the reaction [tetrabromobisphenol A results in increased expression of COL6A1 protein] (PMID 31266599)
- 4-(6-bromo-1,3-benzodioxol-5-yl)-3a,4,5,9b-3H-cyclopenta(c)quinoline inhibits the reaction [tetrachlorodian results in increased expression of COL6A1 protein] (PMID 31266599)
- bisphenol A inhibits the reaction [4-(6-bromo-1,3-benzodioxol-5-yl)-3a,4,5,9b-3H-cyclopenta(c)quinoline results in decreased expression of COL6A1 protein] (PMID 31266599)
- tetrabromobisphenol A inhibits the reaction [4-(6-bromo-1,3-benzodioxol-5-yl)-3a,4,5,9b-3H-cyclopenta(c)quinoline results in decreased expression of COL6A1 protein] (PMID 31266599)
- tetrachlorodian inhibits the reaction [4-(6-bromo-1,3-benzodioxol-5-yl)-3a,4,5,9b-3H-cyclopenta(c)quinoline results in decreased expression of COL6A1 protein] (PMID 31266599)
- [4-(6-bromo-1,3-benzodioxol-5-yl)-3a,4,5,9b-3H-cyclopenta(c)quinoline co-treated with bisphenol A] results in decreased expression of DICER1 mRNA (PMID 31266599)
- [4-(6-bromo-1,3-benzodioxol-5-yl)-3a,4,5,9b-3H-cyclopenta(c)quinoline co-treated with tetrabromobisphenol A] results in decreased expression of DICER1 mRNA (PMID 31266599)
- [4-(6-bromo-1,3-benzodioxol-5-yl)-3a,4,5,9b-3H-cyclopenta(c)quinoline co-treated with tetrabromobisphenol A] results in decreased expression of DICER1 protein (PMID 31266599)
- [4-(6-bromo-1,3-benzodioxol-5-yl)-3a,4,5,9b-3H-cyclopenta(c)quinoline co-treated with tetrachlorodian] results in decreased expression of DICER1 mRNA (PMID 31266599)
- [4-(6-bromo-1,3-benzodioxol-5-yl)-3a,4,5,9b-3H-cyclopenta(c)quinoline co-treated with tetrachlorodian] results in increased expression of DICER1 protein (PMID 31266599)
- 4-(6-bromo-1,3-benzodioxol-5-yl)-3a,4,5,9b-3H-cyclopenta(c)quinoline inhibits the reaction [bisphenol A results in decreased expression of DICER1 protein] (PMID 31266599)
- [4-(6-bromo-1,3-benzodioxol-5-yl)-3a,4,5,9b-3H-cyclopenta(c)quinoline co-treated with bisphenol A] results in increased expression of DROSHA mRNA (PMID 31266599)
- 4-(6-bromo-1,3-benzodioxol-5-yl)-3a,4,5,9b-3H-cyclopenta(c)quinoline inhibits the reaction [bisphenol A results in decreased expression of DROSHA protein] (PMID 31266599)
- bisphenol A inhibits the reaction [4-(6-bromo-1,3-benzodioxol-5-yl)-3a,4,5,9b-3H-cyclopenta(c)quinoline results in decreased expression of DROSHA protein] (PMID 31266599)
- [bisphenol A co-treated with 4-(6-bromo-1,3-benzodioxol-5-yl)-3a,4,5,9b-3H-cyclopenta(c)quinoline] results in decreased expression of GPER1 protein (PMID 31266599)
- [tetrabromobisphenol A co-treated with 4-(6-bromo-1,3-benzodioxol-5-yl)-3a,4,5,9b-3H-cyclopenta(c)quinoline] results in decreased expression of GPER1 protein (PMID 31266599)
- tetrachlorodian inhibits the reaction [4-(6-bromo-1,3-benzodioxol-5-yl)-3a,4,5,9b-3H-cyclopenta(c)quinoline results in decreased expression of GPER1 protein] (PMID 31266599)
- [4-(6-bromo-1,3-benzodioxol-5-yl)-3a,4,5,9b-3H-cyclopenta(c)quinoline co-treated with tetrabromobisphenol A] results in increased expression of MAP1LC3B protein (PMID 31266599)
- [4-(6-bromo-1,3-benzodioxol-5-yl)-3a,4,5,9b-3H-cyclopenta(c)quinoline co-treated with tetrachlorodian] results in increased expression of MAP1LC3B protein (PMID 31266599)
- [bisphenol A co-treated with 4-(6-bromo-1,3-benzodioxol-5-yl)-3a,4,5,9b-3H-cyclopenta(c)quinoline] results in increased expression of PLIN1 protein (PMID 31266599)
- [tetrabromobisphenol A co-treated with 4-(6-bromo-1,3-benzodioxol-5-yl)-3a,4,5,9b-3H-cyclopenta(c)quinoline] results in increased expression of PLIN1 protein (PMID 31266599)
- [tetrachlorodian co-treated with 4-(6-bromo-1,3-benzodioxol-5-yl)-3a,4,5,9b-3H-cyclopenta(c)quinoline] results in increased expression of PLIN1 protein (PMID 31266599)
- [4-(6-bromo-1,3-benzodioxol-5-yl)-3a,4,5,9b-3H-cyclopenta(c)quinoline co-treated with bisphenol A] results in decreased expression of XPO5 mRNA (PMID 31266599)
- [4-(6-bromo-1,3-benzodioxol-5-yl)-3a,4,5,9b-3H-cyclopenta(c)quinoline co-treated with bisphenol A] results in decreased expression of XPO5 protein (PMID 31266599)
- [4-(6-bromo-1,3-benzodioxol-5-yl)-3a,4,5,9b-3H-cyclopenta(c)quinoline co-treated with tetrabromobisphenol A] results in decreased expression of XPO5 mRNA (PMID 31266599)
- [4-(6-bromo-1,3-benzodioxol-5-yl)-3a,4,5,9b-3H-cyclopenta(c)quinoline co-treated with tetrabromobisphenol A] results in decreased expression of XPO5 protein (PMID 31266599)
- [4-(6-bromo-1,3-benzodioxol-5-yl)-3a,4,5,9b-3H-cyclopenta(c)quinoline co-treated with tetrachlorodian] results in decreased expression of XPO5 mRNA (PMID 31266599)
- [4-(6-bromo-1,3-benzodioxol-5-yl)-3a,4,5,9b-3H-cyclopenta(c)quinoline co-treated with tetrachlorodian] results in decreased expression of XPO5 protein (PMID 31266599)

Effects on cell and tissue processes:
- [4-(6-bromo-1,3-benzodioxol-5-yl)-3a,4,5,9b-3H-cyclopenta(c)quinoline co-treated with bisphenol A] results in increased calcium ion export, in Testis (PMID 31266599)
- [[4-(6-bromo-1,3-benzodioxol-5-yl)-3a,4,5,9b-3H-cyclopenta(c)quinoline co-treated with bisphenol A] results in increased calcium ion export] which results in increased secretion of Calcium, in Testis (PMID 31266599)
- 4-(6-bromo-1,3-benzodioxol-5-yl)-3a,4,5,9b-3H-cyclopenta(c)quinoline results in increased calcium ion export, in Testis (PMID 31266599)
- [4-(6-bromo-1,3-benzodioxol-5-yl)-3a,4,5,9b-3H-cyclopenta(c)quinoline results in increased calcium ion export] which results in increased secretion of Calcium, in Testis (PMID 31266599)
- [4-(6-bromo-1,3-benzodioxol-5-yl)-3a,4,5,9b-3H-cyclopenta(c)quinoline co-treated with bisphenol A] results in increased collagen fibril organization, in Testis (PMID 31266599)
- 4-(6-bromo-1,3-benzodioxol-5-yl)-3a,4,5,9b-3H-cyclopenta(c)quinoline inhibits the reaction [bisphenol A results in decreased estradiol secretion], in Testis (PMID 31266599)
- 4-(6-bromo-1,3-benzodioxol-5-yl)-3a,4,5,9b-3H-cyclopenta(c)quinoline inhibits the reaction [[bisphenol A results in decreased estradiol secretion] which results in decreased secretion of Estradiol], in Testis (PMID 31266599)
- 4-(6-bromo-1,3-benzodioxol-5-yl)-3a,4,5,9b-3H-cyclopenta(c)quinoline inhibits the reaction [[tetrabromobisphenol A results in decreased estradiol secretion] which results in decreased secretion of Estradiol], in Testis (PMID 31266599)
- 4-(6-bromo-1,3-benzodioxol-5-yl)-3a,4,5,9b-3H-cyclopenta(c)quinoline inhibits the reaction [[tetrachlorodian results in decreased estradiol secretion] which results in decreased secretion of Estradiol], in Testis (PMID 31266599)
- 4-(6-bromo-1,3-benzodioxol-5-yl)-3a,4,5,9b-3H-cyclopenta(c)quinoline results in decreased estradiol secretion, in Testis (PMID 31266599)
- [4-(6-bromo-1,3-benzodioxol-5-yl)-3a,4,5,9b-3H-cyclopenta(c)quinoline results in decreased estradiol secretion] which results in decreased secretion of Estradiol, in Testis (PMID 31266599)
- bisphenol A inhibits the reaction [4-(6-bromo-1,3-benzodioxol-5-yl)-3a,4,5,9b-3H-cyclopenta(c)quinoline results in decreased estradiol secretion], in Testis (PMID 31266599)
- bisphenol A inhibits the reaction [[4-(6-bromo-1,3-benzodioxol-5-yl)-3a,4,5,9b-3H-cyclopenta(c)quinoline results in decreased estradiol secretion] which results in decreased secretion of Estradiol], in Testis (PMID 31266599)
- tetrabromobisphenol A inhibits the reaction [[4-(6-bromo-1,3-benzodioxol-5-yl)-3a,4,5,9b-3H-cyclopenta(c)quinoline results in decreased estradiol secretion] which results in decreased secretion of Estradiol], in Testis (PMID 31266599)
- tetrachlorodian inhibits the reaction [[4-(6-bromo-1,3-benzodioxol-5-yl)-3a,4,5,9b-3H-cyclopenta(c)quinoline results in decreased estradiol secretion] which results in decreased secretion of Estradiol], in Testis (PMID 31266599)
